Pathway: XMP biosynthesis via salvage pathway
Organism: Streptococcus pyogenes serotype M3 (strain SSI-1)

Class: Purine metabolism

Sub-pathway: XMP from xanthine
Step 1 of 1: Xanthine phosphoribosyltransferase, gene xpt (SPs0993), UniProt P0DH49, EC 2.4.2.22
  XMP + diphosphate = xanthine + 5-phospho-alpha-D-ribose 1-diphosphate [RHEA:10800]
  Location: Cytoplasm
  Function: Converts the preformed base xanthine, a product of nucleic acid breakdown, to xanthosine 5'-monophosphate (XMP), so it can be reused for RNA or DNA synthesis.
  Evidence for the pathway: by sequence model
